# HTRA1
Organism: Homo sapiens

Complexes listed under this subunit:
HTRA1 x3 [PDB; PDB:8sdm, PDB:6z0y, PDB:8se8, PDB:3tjo, PDB:8sdp, PDB:7sjo, PDB:6z0e, PDB:3tjn]